Pathway figure: Primary routes of metabolism of caffeine in humans
Paper: Parkinson's disease and CYP1A2 activity. J T Forsyth, et al. Br J Clin Pharmacol. 2000 Oct;50(4):303-309. PMC2014998, Figure 1

Caption: Primary routes of metabolism of caffeine in humans. The thickness of the arrow indicates the relative contribution of each pathway to overall elimination. Major enzymes responsible for each metabolic route are also shown. CYP = cytochrome P450. □ CYP1A2; ▵ CYP2E1.
